Ligand: suramin
Type: synthetic organic, approved drug

Targets:
1. P2X1 [P2rx1] (antagonist; pIC50 6.0; rat; PMID 12213051)
2. P2X2 [P2rx2] (antagonist; pIC50 5.0; rat; PMID 12213051)
3. P2X3 [P2RX3] (antagonist; pIC50 4.8; human; PMID 12213051)
4. P2X3 [P2rx3] (antagonist; pIC50 5.5; rat; PMID 12213051)
5. P2X5 [P2rx5] (antagonist; pIC50 5.4; rat; PMID 12213051)
6. P2Y11 receptor [P2RY11] (antagonist, family selective; pIC50 4.8-6.0; human; PMID 10578132)
7. P2Y13 receptor [P2RY13] (antagonist; pIC50 5.6; human; PMID 12815166)
8. P2Y1 receptor [P2RY1] (antagonist; pKi 5.3; human; PMID 12391289)
9. P2Y2 receptor [P2RY2] (antagonist, family selective; pIC50 4.3; human; PMID 9154346, 10401562)
10. P2Y6 receptor [P2RY6] (antagonist, family selective; pKB 4.0; human; PMID 26519900)
11. RyR1 [RYR1] (activator, non-selective; human; pharmacological; μM range)
12. RyR2 [RYR2] (activator, non-selective; human; pharmacological; μM range)